Pathway: fatty acid biosynthesis
Organism: Vibrio cholerae serotype O1 (strain ATCC 39315 / El Tor Inaba N16961)

Class: Lipid metabolism

Member: Acyl carrier protein, gene acpP (VC_2020), UniProt Q9KQH8
  Location: Cytoplasm
  Function: Carrier of the growing fatty acid chain in fatty acid biosynthesis.
  Evidence for the pathway: by sequence model
Member: 3-hydroxydecanoyl-[acyl-carrier-protein] dehydratase, gene fabA (VC_1483), UniProt Q9KS00, EC 4.2.1.59, 5.3.3.14
  a (3R)-hydroxyacyl-[ACP] = a (2E)-enoyl-[ACP] + H2O [RHEA:13097]
  (3R)-hydroxydecanoyl-[ACP] = (2E)-decenoyl-[ACP] + H2O [RHEA:41860]
  (2E)-decenoyl-[ACP] = (3Z)-decenoyl-[ACP] [RHEA:23568]
  Location: Cytoplasm
Member: 3-oxoacyl-[acyl-carrier-protein] synthase 2, gene fabF (VC_2019), UniProt Q9KQH9, EC 2.3.1.179
  a fatty acyl-[ACP] + malonyl-[ACP] + H(+) = a 3-oxoacyl-[ACP] + holo-[ACP] + CO2 [RHEA:22836]
  (9Z)-hexadecenoyl-[ACP] + malonyl-[ACP] + H(+) = 3-oxo-(11Z)-octadecenoyl-[ACP] + holo-[ACP] + CO2 [RHEA:55040]
  Function: Involved in the type II fatty acid elongation cycle. Catalyzes the elongation of a wide range of acyl-ACP by the addition of two carbons from malonyl-ACP to an acyl acceptor. Can efficiently catalyze the conversion of palmitoleoyl-ACP (cis-hexadec-9-enoyl-ACP) to cis-vaccenoyl-ACP (cis-octadec-11-enoyl-ACP), an essential step in the thermal regulation of fatty acid composition.
  Evidence for the pathway: by similarity
Member: 3-oxoacyl-[acyl-carrier-protein] reductase FabG, gene fabG (VC_2021), UniProt Q9KQH7, EC 1.1.1.100
  a (3R)-hydroxyacyl-[ACP] + NADP(+) = a 3-oxoacyl-[ACP] + NADPH + H(+) [RHEA:17397]
  Function: Catalyzes the NADPH-dependent reduction of beta-ketoacyl-ACP substrates to beta-hydroxyacyl-ACP products, the first reductive step in the elongation cycle of fatty acid biosynthesis.
Member: Beta-ketoacyl-[acyl-carrier-protein] synthase III 1, gene fabH1 (VC_2023), UniProt Q9KQH5, EC 2.3.1.180
  malonyl-[ACP] + acetyl-CoA + H(+) = 3-oxobutanoyl-[ACP] + CO2 + CoA [RHEA:12080]
  Location: Cytoplasm
  Evidence for the pathway: by sequence model
Member: Beta-ketoacyl-[acyl-carrier-protein] synthase III 2, gene fabH2 (VC_A0751), UniProt Q9KLJ3, EC 2.3.1.180
  malonyl-[ACP] + acetyl-CoA + H(+) = 3-oxobutanoyl-[ACP] + CO2 + CoA [RHEA:12080]
  Location: Cytoplasm
  Function: Catalyzes the condensation reaction of fatty acid synthesis by the addition to an acyl acceptor of two carbons from malonyl-ACP. Catalyzes the first condensation reaction which initiates fatty acid synthesis and may therefore play a role in governing the total rate of fatty acid production. Possesses both acetoacetyl-ACP synthase and acetyl transacylase activities. Its substrate specificity determines the biosynthesis of branched-chain and/or straight-chain of fatty acids.
  Evidence for the pathway: by sequence model
Member: Enoyl-[acyl-carrier-protein] reductase [NADH] 1, gene fabV (VC_1738/VC_1739), UniProt Q9KRA3, EC 1.3.1.9, 1.3.1.44
  a 2,3-saturated acyl-[ACP] + NAD(+) = a (2E)-enoyl-[ACP] + NADH + H(+) [RHEA:10240] PMID:18032386
  a 2,3-saturated acyl-CoA + NAD(+) = a (2E)-enoyl-CoA + NADH + H(+) [RHEA:18177] PMID:18032386
  (2E)-butenoyl-[ACP] + NADH + H(+) => butanoyl-[ACP] + NAD(+) [RHEA:54868] PMID:18032386
  (2E)-butenoyl-CoA + NADH + H(+) => butanoyl-CoA + NAD(+) [RHEA:52572] PMID:18032386
  Regulation: Weakly inhibited by triclosan.
  Evidence for the pathway: curator inference
Member: Enoyl-[acyl-carrier-protein] reductase [NADH] 2, gene fabV2 (VC_A0784), UniProt Q9KLG0, EC 1.3.1.9
  a 2,3-saturated acyl-[ACP] + NAD(+) = a (2E)-enoyl-[ACP] + NADH + H(+) [RHEA:10240]
  Evidence for the pathway: by sequence model
